Organism: Borreliella afzelii (strain PKo) (Borrelia afzelii)

Sub-pathway: glycine from L-serine
Step 1 of 1: Serine hydroxymethyltransferase, gene glyA (BAPKO_0634), UniProt Q0SMQ5, EC 2.1.2.1
  (6R)-5,10-methylene-5,6,7,8-tetrahydrofolate + glycine + H2O = (6S)-5,6,7,8-tetrahydrofolate + L-serine [RHEA:15481]
  Cofactors: pyridoxal 5'-phosphate
  Location: Cytoplasm
  Evidence for the pathway: by sequence model

Pathway: glycine biosynthesis (amino-acid biosynthesis) in Borreliella afzelii (strain PKo) (Borrelia afzelii).
